Curated chemical-gene interactions, Comparative Toxicogenomics Database
Organism: Mesocricetus auratus

The compound results in decreased expression of protein:
- CASP3, CRP, PTGS2, RELA, TNF (PMID 35878799)
- HMOX1, KRT19 (PMID 20626588)

The compound results in increased expression of protein:
- INSR, MTNR1A, PCNA, SLC2A4 (PMID 35878799)
- ESR1, GJA1 (PMID 37002642)
- NFE2L2 (PMID 20626588)

The compound results in decreased expression of mRNA:
- IL1B, NFKB1, NOS2, PTGS2, TNF (PMID 20626588)
- RELA (PMID 37002642)

The compound results in increased expression of mRNA:
- MTNR1A, SIRT1 (PMID 37002642)
- NFE2L2, SOD2 (PMID 20626588)

The compound results in decreased secretion of protein:
- CRP, TNF (PMID 37002642)

Interactions in context:
- the compound inhibits the reaction [bisphenol S results in decreased phosphorylation of AKT1 protein] (PMID 37002642)
- the compound inhibits the reaction [lipopolysaccharide, E coli O55-B5 results in decreased phosphorylation of AKT1 protein] (PMID 35878799)
- the compound inhibits the reaction [bisphenol S results in decreased phosphorylation of AKT2 protein] (PMID 37002642)
- the compound inhibits the reaction [bisphenol S results in decreased phosphorylation of AKT3 protein] (PMID 37002642)
- the compound inhibits the reaction [bisphenol S results in decreased expression of AR protein] (PMID 33098627)
- the compound inhibits the reaction [bisphenol S results in decreased expression of BCL2 protein] (PMID 33098627)
- the compound inhibits the reaction [bisphenol S results in increased expression of CASP3 protein] (PMID 33098627, 37002642)
- the compound inhibits the reaction [lipopolysaccharide, E coli O55-B5 results in increased expression of CASP3 protein] (PMID 35878799)
- the compound inhibits the reaction [bisphenol S results in decreased activity of CAT protein] (PMID 33098627, 37002642)
- the compound inhibits the reaction [lipopolysaccharide, E coli O55-B5 results in decreased activity of CAT protein] (PMID 35878799)
- the compound inhibits the reaction [bisphenol S results in increased secretion of CRP protein] (PMID 37002642)
- the compound inhibits the reaction [lipopolysaccharide, E coli O55-B5 results in increased expression of CRP protein] (PMID 35878799)
- the compound inhibits the reaction [lipopolysaccharide, E coli O55-B5 results in decreased expression of CYP19A1 protein] (PMID 35878799)
- the compound inhibits the reaction [bisphenol S results in decreased expression of ESR1 protein] (PMID 37002642)
- the compound inhibits the reaction [lipopolysaccharide, E coli O55-B5 results in decreased expression of ESR1 protein] (PMID 35878799)
- the compound inhibits the reaction [bisphenol S results in decreased expression of FOXO1 protein] (PMID 33098627, 37002642)
- the compound inhibits the reaction [bisphenol S results in decreased expression of GJA1 protein] (PMID 33098627, 37002642)
- the compound inhibits the reaction [bisphenol S results in decreased expression of HMOX1 protein] (PMID 33098627)
- the compound inhibits the reaction [bisphenol S results in decreased susceptibility to INS protein] (PMID 37002642)
- the compound inhibits the reaction [lipopolysaccharide, E coli O55-B5 results in increased expression of INS protein] (PMID 35878799)
- the compound inhibits the reaction [bisphenol S results in decreased expression of INSR protein] (PMID 37002642)
- the compound inhibits the reaction [lipopolysaccharide, E coli O55-B5 results in decreased expression of INSR protein] (PMID 35878799)
- the compound inhibits the reaction [lipopolysaccharide, E coli O55-B5 results in decreased phosphorylation of MAPK1 protein] (PMID 35878799)
- the compound inhibits the reaction [lipopolysaccharide, E coli O55-B5 results in decreased phosphorylation of MAPK3 protein] (PMID 35878799)
- the compound inhibits the reaction [bisphenol S results in decreased expression of MTNR1A mRNA] (PMID 37002642)
- the compound inhibits the reaction [bisphenol S results in decreased expression of MTNR1A protein] (PMID 33098627)
- the compound inhibits the reaction [lipopolysaccharide, E coli O55-B5 results in decreased expression of MTNR1A protein] (PMID 35878799)
- the compound inhibits the reaction [bisphenol S results in decreased expression of NFE2L2 protein] (PMID 33098627, 37002642)
- the compound inhibits the reaction [bisphenol S results in decreased expression of PCNA protein] (PMID 33098627, 37002642)
- the compound inhibits the reaction [lipopolysaccharide, E coli O55-B5 results in decreased expression of PCNA protein] (PMID 35878799)
- the compound inhibits the reaction [bisphenol S results in decreased expression of PIK3C2B protein] (PMID 37002642)
- the compound inhibits the reaction [lipopolysaccharide, E coli O55-B5 results in decreased expression of PIK3C2B protein] (PMID 35878799)
- the compound inhibits the reaction [bisphenol S results in increased expression of PTGS2 protein] (PMID 33098627, 37002642)
- the compound inhibits the reaction [lipopolysaccharide, E coli O55-B5 results in increased expression of PTGS2 protein] (PMID 35878799)
- the compound inhibits the reaction [bisphenol S results in increased expression of RELA mRNA] (PMID 37002642)
- the compound inhibits the reaction [bisphenol S results in increased expression of RELA protein] (PMID 33098627, 37002642)
- the compound inhibits the reaction [lipopolysaccharide, E coli O55-B5 results in increased expression of RELA protein] (PMID 35878799)
- the compound inhibits the reaction [bisphenol S results in decreased expression of SIRT1 mRNA] (PMID 37002642)
- the compound inhibits the reaction [bisphenol S results in decreased expression of SIRT1 protein] (PMID 33098627, 37002642)
- the compound inhibits the reaction [lipopolysaccharide, E coli O55-B5 results in decreased expression of SIRT1 protein] (PMID 35878799)
- the compound inhibits the reaction [bisphenol S results in decreased expression of SLC2A4 protein] (PMID 37002642)
- the compound inhibits the reaction [lipopolysaccharide, E coli O55-B5 results in decreased expression of SLC2A4 protein] (PMID 35878799)
- the compound inhibits the reaction [bisphenol S results in decreased expression of THRA protein] (PMID 37002642)
- the compound inhibits the reaction [bisphenol S results in increased secretion of TNF protein] (PMID 37002642)
- the compound inhibits the reaction [lipopolysaccharide, E coli O55-B5 results in increased expression of TNF protein] (PMID 35878799)

Effects on cell and tissue processes:
- the compound inhibits the reaction [[lipopolysaccharide, E coli O55-B5 affects estrogen metabolic process] which results in decreased abundance of Estradiol], in Serum (PMID 35878799)
- the compound inhibits the reaction [[lipopolysaccharide, E coli O55-B5 affects glucose metabolic process] which results in decreased abundance of Glucose], in Ovary (PMID 35878799)
- the compound inhibits the reaction [[lipopolysaccharide, E coli O55-B5 affects glucose metabolic process] which results in increased abundance of Glucose], in Serum (PMID 35878799)
- the compound inhibits the reaction [[bisphenol S affects lipid catabolic process] which results in increased abundance of Malondialdehyde], in Testis (PMID 33098627)
- the compound affects lipid oxidation, in Ovary (PMID 35878799)
- [the compound affects lipid oxidation] which results in decreased abundance of Malondialdehyde, in Ovary (PMID 35878799)
- the compound inhibits the reaction [[lipopolysaccharide, E coli O55-B5 affects lipid oxidation] which results in increased abundance of Malondialdehyde], in Ovary (PMID 35878799)
- [bisphenol S affects melatonin biosynthetic process] which results in decreased abundance of the compound, in Serum (PMID 33098627)
- the compound inhibits the reaction [bisphenol S results in increased negative regulation of catalase activity], in Ovary (PMID 37002642)
- the compound inhibits the reaction [bisphenol S results in increased negative regulation of estradiol secretion], in Blood, Serum (PMID 37002642)
- the compound inhibits the reaction [bisphenol S results in increased negative regulation of follicle-stimulating hormone secretion], in Blood, Serum (PMID 37002642)
- the compound inhibits the reaction [bisphenol S results in increased negative regulation of luteinizing hormone secretion], in Blood, Serum (PMID 37002642)
- the compound inhibits the reaction [bisphenol S results in increased negative regulation of ovarian follicle development], in Ovarian Follicle (PMID 37002642)
- the compound inhibits the reaction [bisphenol S results in increased negative regulation of progesterone secretion], in Blood, Serum (PMID 37002642)
- the compound inhibits the reaction [bisphenol S results in increased negative regulation of superoxide anion generation], in Ovary (PMID 37002642)
- the compound inhibits the reaction [bisphenol S results in increased negative regulation of thyroid-stimulating hormone secretion], in Blood, Serum (PMID 37002642)
- the compound inhibits the reaction [bisphenol S results in increased ovarian follicle atresia], in Ovarian Follicle (PMID 37002642)
- the compound inhibits the reaction [lipopolysaccharide, E coli O55-B5 affects ovarian follicle development], in Ovarian Follicle (PMID 35878799)
- the compound inhibits the reaction [bisphenol S results in increased positive regulation of insulin secretion], in Blood, Serum (PMID 37002642)
- the compound inhibits the reaction [bisphenol S results in increased positive regulation of lipid catabolic process], in Ovary (PMID 37002642)
- the compound results in increased positive regulation of superoxide anion generation, in Ovary (PMID 37002642)
- the compound inhibits the reaction [[lipopolysaccharide, E coli O55-B5 affects progesterone metabolic process] which results in decreased abundance of Progesterone], in Serum (PMID 35878799)
- the compound inhibits the reaction [bisphenol S results in increased regulation of glucose metabolic process], in Blood, Serum (PMID 37002642)
- the compound inhibits the reaction [bisphenol S affects spermatogenesis], in Seminiferous Tubules (PMID 33098627)
- the compound inhibits the reaction [bisphenol S affects sperm motility], in Spermatozoa (PMID 33098627)
- the compound inhibits the reaction [bisphenol S results in decreased superoxide dismutase activity], in Testis (PMID 33098627)
- the compound inhibits the reaction [lipopolysaccharide, E coli O55-B5 results in decreased superoxide dismutase activity], in Ovary (PMID 35878799)
- the compound inhibits the reaction [[lipopolysaccharide, E coli O55-B5 affects thyroid hormone generation] which results in decreased abundance of Thyroxine], in Serum (PMID 35878799)
- the compound inhibits the reaction [[lipopolysaccharide, E coli O55-B5 affects thyroid hormone generation] which results in decreased abundance of Triiodothyronine], in Serum (PMID 35878799)

Compound: Melatonin (MeSH D008550)
